IL36RN (Homo sapiens): relations recorded in Comparative Toxicogenomics Database
Gene-to-gene relations here were derived automatically, often by joining two papers through a shared chemical. They need not mean that one gene acts on the other.

IL36RN has its expression controlled by TGFB1 [PMID 30165855].
IL36RN is affected by 1-nitropyrene [PMID 19428942]; 17beta-estradiol [PMID 30165855, 36828454]; Arsenic [PMID 32525701]; N(alpha)-methyl-L-tryptophan [PMID 31054353]; Phosphorus [PMID 17715259]; Resveratrol [PMID 23557933]; S-(1,2-dichlorovinyl)-L-cysteine [PMID 35811015]; benzo[a]pyrene [PMID 27901495]; crocidolite asbestos [PMID 25351596]; doxorubicin [PMID 29803840]; ethylparaben [PMID 37690743]; formaldehyde [PMID 27664576]; hydroquinone [PMID 31256213]; iron(2+) sulfate (anhydrous) [PMID 19428942]; lipopolysaccharide [PMID 35811015]; nickel atom [PMID 14575637]; paricalcitol [PMID 17715259]; silicon dioxide [PMID 19428942, 25351596]; sodium dodecyl sulfate [PMID 31734321]; trichostatin A [PMID 14575637]; triclosan [PMID 20507366]; valproic acid [PMID 29154799]; zinc dichloride [PMID 19428942].